Amino sugar and nucleotide sugar metabolism in Komagataella pastoris
Subsystem of Irani2015 - Genome-scale metabolic model of P.pastoris N-glycosylation (BioModels BIOMD0000001096), a genome-scale metabolic model of Komagataella pastoris. It holds 9 reactions and 12 genes.

- NADH_C21H29N7O14P2 + 2 Ferricytochrome b5 => NAD+_C21H27N7O14P2 + H+_H + 2 Ferrocytochrome b5 in the cytosol. NADH:ferricytochrome-b5 oxidoreductase, encoded by PAS_chr4_0149.
- H+_H + NADPH_C21H30N7O17P3 + Uridine_C9H12N2O6 => NADP+_C21H28N7O17P3 + 3,4-dihydrouridine in the cytosol. tRNA-dihydrouridine synthase, encoded by (PAS_chr1-4_0247) or (PAS_FragB_0019).
- Acetyl-CoA_C23H38N7O17P3S + D-Glucosamine 6-phosphate_C6H14NO8P <=> CoA_C21H36N7O16P3S + N-Acetyl-D-glucosamine 6-phosphate_C8H16NO9P in the cytosol. acetyl-CoA:D-glucosamine-6-phosphate N-acetyltransferase, encoded by PAS_chr4_0060.
- N-Acetyl-D-glucosamine 6-phosphate_C8H16NO9P <=> N-Acetyl-alpha-D-glucosamine 1-phosphate_C8H16NO9P in the cytosol. N-Acetyl-D-glucosamine 1-phosphate 1,6-phosphomutase, encoded by PAS_chr1-1_0067.
- UTP_C9H15N2O15P3 + N-Acetyl-alpha-D-glucosamine 1-phosphate_C8H16NO9P <=> Diphosphate_H4O7P2 + UDP-N-acetyl-D-glucosamine_C17H27N3O17P2 in the cytosol. UTP:N-acetyl-alpha-D-glucosamine-1-phosphate uridylyltransferase, encoded by PAS_chr3_0676.
- Diphosphate_H4O7P2 + UDP-D-galacturonate_C15H22N2O18P2 <=> UTP_C9H15N2O15P3 + 1-Phospho-alpha-D-galacturonate_C6H11O10P in the cytosol. UTP:1-Phospho-alpha-D-galacturonate uridylyltransferase, encoded by PAS_chr2-1_0512.
- UDP-N-acetyl-D-glucosamine_C17H27N3O17P2 [cytosol] => UDP_C9H14N2O12P2 [cytosol] + Chitin_(C8H13NO5)n [extracellular]. UDP-N-acetyl-D-glucosamine:chitin, encoded by (PAS_chr1-1_0393) or (PAS_chr2-2_0094) or (PAS_chr2-1_0065).
- H2O_H2O + Chitin_(C8H13NO5)n => Chitosan_C12H24N2O9(C6H11NO4)n + Acetate_C2H4O2 in the extracellular. Chitin amidohydrolase, encoded by PAS_chr1-1_0103.
- H2O_H2O => N-Acetyl-D-glucosamine_C8H15NO6 in the cytosol. [1,4-(N-Acetyl-beta-D-glucosaminyl)]n glycanohydrolase, encoded by PAS_chr3_0107.

Genes: PAS_chr1-4_0247, PAS_FragB_0019, PAS_chr4_0149, PAS_chr4_0060, PAS_chr1-1_0393, PAS_chr2-2_0094, PAS_chr2-1_0065, PAS_chr2-1_0512, PAS_chr3_0676, PAS_chr3_0107, PAS_chr1-1_0103, PAS_chr1-1_0067